hydroxycinnamic acid tyramine amides biosynthesis

Source: MetaCyc pathway diagram

Processes:
1. tyr + H+ => tyramine + CO2
   catalysed by: tyrosine decarboxylase / dopa decarboxylase; MfnA (needs or is activated by PLP) (inhibited by hydroxylamine, o-methylhydroxylamine); tyrosine decarboxylase 2; tyrosine decarboxylase; dopa decarboxylase / tyrosine decarboxylase
2. feruloyl-CoA + tyramine <=> H+ + N-feruloyltyramine + coenzyme A
   catalysed by: tyramine N-hydroxycinnamoyltransferase (needs or is activated by ethanol) (inhibited by L-tyrosine benzyl ester); tyramine N-hydroxycinnamoyltransferase (inhibited by Zn2+, Cu2+, Fe2+); tyramine hydroxycinnamoyltransferase (needs or is activated by Ca2+, Cu2+, Mg2+, Mn2+) (inhibited by Zn2+, Fe2+); tyramine N-hydroxycinnamoyltransferase
3. tyramine + 4-coumaroyl-CoA => p-coumaroyltyramine + coenzyme A + H+
   catalysed by: tyramine N-hydroxycinnamoyltransferase; tyramine hydroxycinnamoyltransferase
4. tyramine + (E)-cinnamoyl-CoA => coenzyme A + cinnamoyltyramine + H+
   catalysed by: tyramine N-hydroxycinnamoyltransferase; tyramine hydroxycinnamoyltransferase
5. tyramine + sinapoyl-CoA => sinapoyltyramine + coenzyme A + H+
   catalysed by: tyramine N-hydroxycinnamoyltransferase; tyramine hydroxycinnamoyltransferase

Identifier: PWY-5474
